Regulon: yybP-ykoY regulon
Species: Streptococcus gordonii str. Challis substr. CH1
Database: RegPrecise 3
Regulator family: RF00080
Regulog: yybP-ykoY - Streptococcaceae
Regulator type: RNA regulatory element
Size: 1 genes in 1 operons
Method: comparative genomics reconstruction; positions are relative to the first gene's start codon

Regulated operons:
Operon atcL
  Element: GATAAACAACTCAAG... at -153 (score 66.7)
  atcL (SGO_1619): Calcium-transporting ATPase (EC 3.6.3.8)
